Polychlorinated Biphenyls
organism not stated, Comparative Toxicogenomics Database, MeSH D011078

Polychlorinated Biphenyls binds to protein:
- AHR (PMID 24231106)

Polychlorinated Biphenyls results in increased expression of:
- CYP1A1 (PMID 32677429)

Interactions in context:
- Polychlorinated Biphenyls binds to and results in increased activity of AHR protein (PMID 10190573)

Effects on cell and tissue processes:
- Polychlorinated Biphenyls metabolite results in decreased cell redox homeostasis (PMID 32677429)
- Polychlorinated Biphenyls metabolite results in increased positive regulation of reactive oxygen species biosynthetic process (PMID 32677429)
